tetrahydroxyxanthone biosynthesis (from 3-hydroxybenzoate)

Source: MetaCyc pathway diagram

Processes:
1. coenzyme A + 3-hydroxybenzoate + ATP => 3-hydroxybenzoyl-CoA + AMP + diphosphate
   catalysed by: 3-hydroxybenzoate-CoA ligase / benzoate-CoA ligase; 3-hydroxybenzoate-Coenzyme A ligase (needs or is activated by Mg2+, Mn2+) (inhibited by Ca2+)
2. 3 H+ + 3-hydroxybenzoyl-CoA + 3 malonyl-CoA => 2,3',4,6-tetrahydroxybenzophenone + 3 CO2 + 4 coenzyme A
   catalysed by: benzophenone synthase
3. O2 + 2,3',4,6-tetrahydroxybenzophenone + NADPH => NADP+ + 1,3,5-trihydroxyxanthone + 2 H2O
   catalysed by: xanthone synthase (inhibited by plumbagin, CO)
4. H+ + NADPH + 1,3,5-trihydroxyxanthone + O2 => H2O + NADP+ + 1,3,5,8-tetrahydroxyxanthone
5. 1,3,5-trihydroxyxanthone + H+ + NADPH + O2 => 1,3,5,6-tetrahydroxyxanthone + H2O + NADP+
   catalysed by: xanthone-6-hydroxylase (needs or is activated by tetcyclacis) (inhibited by CO, plumbagin)

Identifier: PWY-5002
